Organism: Rattus norvegicus
Source: PhosphoSitePlus regulatory sites

Modified sites with a known effect (1):
- S350 phosphorylation: PEDDSLLsKRFRFDD | function: intracellular localization | note: regulates the activity of the NLS | PMID 18084041

Protein: Stk17b (serine/threonine kinase 17b)
Protein type: EC 2.7.11.1; KINASE; Kinase, protein; Protein kinase, CAMK; Protein kinase, Ser/Thr (non-receptor)
UniProt: Q91XS8
